# HMGCR-INSIG1 complex

Organism: Homo sapiens
Source: CORUM
Cell line: HEK293 cells
Purification: coimmunoprecipitation
Reference: PMID 19458199

HMGR is ubiquitinated and degraded by the proteasome when sterols accumulate in cells, via metabolically controlled ER-associated degradation (ERAD). Stable, endogenous HMGR, and short-lived INSIG1, all polytopic membrane proteins, dislocate to the cytosol as intact full-length polypeptides. Coimmunoprecipitation experiments demonstrate sterol-stimulated formation of the HMGCR-INSIG1 complex.

Subunits (2):
- INSIG1 (insulin induced gene 1): Insulin-induced gene 1 protein
- HMGCR (3-hydroxy-3-methylglutaryl-CoA reductase): 3-hydroxy-3-methylglutaryl-coenzyme A reductase

Functions: endoplasmic reticulum membrane; regulation of cholesterol metabolic process
Drugs: Using coimmunoprecipitation experiments in HEK293 cells, it was shown that lovastatin activates the formation of the HMGCR-INSIG1 complex (PMID: 19458199).
